Porphyrin metabolism in Corynebacterium striatum
Subsystem of iCstr1116FB23 (BioModels MODEL2304270004), a genome-scale metabolic model of Corynebacterium striatum. It holds 16 reactions and 16 genes.

1. Ferrochelatase, EC 4.99.1.1
   Fe2+ + Protoporphyrin -> 2 H+ + Protoheme C34H30FeN4O4  (default)
   Genes: I6I73_01510

2. Heme O synthase, EC 2.5.1.-
   Farnesyl diphosphate + H2O + Protoheme C34H30FeN4O4 -> Heme O C49H56FeN4O5 + Diphosphate  (default)
   Genes: I6I73_01640

3. Ferroxidase, EC 1.16.3.1
   4 Fe2+ + 4 H+ + O2 -> 4 Iron (Fe3+) + 2 H2O  (default)
   Genes: I6I73_07465 or I6I73_03235

4. L threonine kinase, EC 2.7.1.177
   ATP + L-Threonine -> ADP + H+ + L-Threonine O-3-phosphate  (default)
   Genes: I6I73_07665

5. Coproporphyrinogen oxidase (O2 required), EC 1.3.3.3
   Coproporphyrinogen III + 2 H+ + O2 -> 2 CO2 + 2 H2O + Protoporphyrinogen IX  (default)
   Genes: I6I73_11010

6. Oxygen Independent coproporphyrinogen-III oxidase, EC 1.3.98.3, 1.3.99.22
   2 S-Adenosyl-L-methionine + Coproporphyrinogen III -> 2 CO2 + 2 5'-Deoxyadenosine + 2 L-Methionine + Protoporphyrinogen IX  (default)
   Genes: I6I73_11010

7. Glutamate-1-semialdehyde aminotransferase, EC 5.4.3.8
   L-Glutamate 1-semialdehyde <-> 5-Amino-4-oxopentanoate  (default)
   Genes: I6I73_06035

8. Porphobilinogen synthase, EC 4.2.1.24
   2 5-Amino-4-oxopentanoate -> 2 H2O + H+ + Porphobilinogen  (default)
   Genes: I6I73_06100

9. Hydroxymethylbilane synthase, EC 2.5.1.61, 4.3.1.8
   H2O + 4 Porphobilinogen -> Hydroxymethylbilane + 4 Ammonium  (default)
   Genes: I6I73_06110

10. Uroporphyrinogen-III synthase, EC 4.2.1.75
   Hydroxymethylbilane -> H2O + Uroporphyrinogen III  (default)
   Genes: I6I73_06105

11. Uroporphyrinogen methyltransferase, EC 2.1.1.107
   2 S-Adenosyl-L-methionine + Uroporphyrinogen III -> 2 S-Adenosyl-L-homocysteine + Dihydrosirohydrochlorin + H+  (default)
   Genes: I6I73_04250

12. Sirohydrochlorin dehydrogenase (NAD), EC 1.3.1.76
   Dihydrosirohydrochlorin + Nicotinamide adenine dinucleotide -> 2 H+ + Nicotinamide adenine dinucleotide - reduced + Sirohydrochlorin  (default)
   Genes: I6I73_04250

13. Sirohydrochlorin ferrochelatase, EC 4.99.1.4
   Fe2+ + Sirohydrochlorin -> 2 H+ + Siroheme C42H36FeN4O16  (default)
   Genes: I6I73_04250 or I6I73_04260

14. Uroporphyrinogen decarboxylase (uroporphyrinogen III), EC 4.1.1.37
   4 H+ + Uroporphyrinogen III -> 4 CO2 + Coproporphyrinogen III  (default)
   Genes: I6I73_06085

15. Glutamyl-tRNA reductase, EC 1.2.1.70
   L-Glutamyl-tRNA(Glu) + H+ + Nicotinamide adenine dinucleotide phosphate - reduced -> L-Glutamate 1-semialdehyde + Nicotinamide adenine dinucleotide phosphate + TRNA (Glu)  (default)
   Genes: I6I73_06115

16. Glutamyl-tRNA synthetase, EC 6.1.1.17, 6.1.1.24
   ATP + L-Glutamate + TRNA (Glu) -> AMP + L-Glutamyl-tRNA(Glu) + Diphosphate  (default)
   Genes: I6I73_06815 or I6I73_01955

Genes: I6I73_11010, I6I73_01510, I6I73_07465, I6I73_03235, I6I73_06035, I6I73_06115, I6I73_06815, I6I73_01955, I6I73_01640, I6I73_06110, I6I73_07665, I6I73_06100, I6I73_04250, I6I73_04260, I6I73_06105, I6I73_06085